A drug

[Properties]
* Formula: C15H14O6. H2O
* Exact mass: 308.0896
* Mol weight: 308.28

[Efficacy]
* Liver function improving agent

Name of this drug: Cianidanol (JAN/INN)
KEGG drug D00200

[Cross-references]
* PubChem: 7847268
* LigandBox: D00200
